L-threonine biosynthesis in Listeria monocytogenes serovar 1/2a (strain ATCC BAA-679 / EGD-e)

Class: Amino-acid biosynthesis

Sub-pathway: L-threonine from L-aspartate
Step 4 of 5: Homoserine kinase, gene thrB (lmo2545), UniProt Q8Y4A6, EC 2.7.1.39
  L-homoserine + ATP = O-phospho-L-homoserine + ADP + H(+) [RHEA:13985]
  Location: Cytoplasm
  Function: Catalyzes the ATP-dependent phosphorylation of L-homoserine to L-homoserine phosphate.
  Evidence for the pathway: by sequence model
